2-(2-amino-3-methoxyphenyl)-4H-1-benzopyran-4-one
Oryctolagus cuniculus, Comparative Toxicogenomics Database, MeSH C093973

Interactions in context:
- 2-(2-amino-3-methoxyphenyl)-4H-1-benzopyran-4-one inhibits the reaction [Capsaicin results in increased expression of AQP5 mRNA] (PMID 20360133)
- 2-(2-amino-3-methoxyphenyl)-4H-1-benzopyran-4-one inhibits the reaction [4,4'-Diisothiocyanostilbene-2,2'-Disulfonic Acid inhibits the reaction [Doxorubicin results in increased activity of CASP3 protein]] (PMID 18164246)
